2-Dehydro-3-deoxy-D-galactonate
KEGG compound C01216
Also called: 2-Dehydro-3-deoxy-D-galactonic acid

[Properties]
- Formula: C6H10O6
- Exact mass: 178.0477
- Mol weight: 178.14

[Reactions]
- D-Galactonate <=> 2-Dehydro-3-deoxy-D-galactonate + H2O (R03033, EC 4.2.1.140, 4.2.1.6)
- ATP + 2-Dehydro-3-deoxy-D-galactonate <=> ADP + 2-Dehydro-3-deoxy-6-phospho-D-galactonate (R03387, EC 2.7.1.178, 2.7.1.58)
- 2-Dehydro-3-deoxy-D-galactonate <=> Pyruvate + D-Glyceraldehyde (R10616, EC 4.1.2.51, 4.1.2.55)

[Pathways]
- Galactose metabolism (map00052)
- Metabolic pathways (map01100)
- Microbial metabolism in diverse environments (map01120)

[Modules]
- Non-phosphorylative Entner-Doudoroff pathway, gluconate/galactonate => glycerate (M00309)
- D-galactonate degradation, De Ley-Doudoroff pathway, D-galactonate => glycerate-3P (M00552)
- Semi-phosphorylative Entner-Doudoroff pathway, gluconate/galactonate => glycerate-3P (M00633)

[Classification]
- Lipids > FA  Fatty acyls > FA01 Fatty Acids and Conjugates > FA0105 Hydroxy fatty acids

[Cross-references]
- PubChem: 4438
- LIPIDMAPS: LMFA01050486
- PDB-CCD: JBU[PDBj]
- NIKKAJI: J913.056J
